Curated chemical-gene interactions, Comparative Toxicogenomics Database
Organism: Meriones unguiculatus

Interactions in context:
- the compound binds to and results in decreased activity of TACR3 protein (PMID 18930726)

Effects on cell and tissue processes:
- the compound inhibits the reaction [senktide results in increased positive regulation of locomotion involved in locomotory behavior], in Brain (PMID 18930726)

Compound: SB 223412 (MeSH C106716)
